MNXR182781: TrnRxn_cpd26232

Reaction: calcium chloride [side 1] = calcium chloride [side 2]
Mass and charge balanced. Transport between compartments.
Compounds:
- calcium chloride (MNXM120047; metacycM:CPD0-1589)

The same reaction in each source database:
- ModelSEED rxn39176 (TrnRxn_cpd26232): calcium chloride [inside] = calcium chloride [outside]
